A KEGG ortholog group

Pathways
- Longevity regulating pathway - multiple species (map04213)

Functional classification
- KEGG Orthology (KO) > Brite Hierarchies > Protein families: genetic information processing > Transcription factors
- Transcription factors > Eukaryotic type > Zinc finger > Cys2His2 metabolic regulators in fungi

This ortholog is transcriptional activator/repressor GIS1.
KEGG ortholog K19798
Symbol: GIS1

Genes in model organisms
- Saccharomyces cerevisiae (budding yeast): GIS1

References
- Pedruzzi I et al. Saccharomyces cerevisiae Ras/cAMP pathway controls post-diauxic shift element-dependent transcription through the zinc finger protein Gis1. EMBO J 19:2569-79 (2000) doi:10.1093/emboj/19.11.2569
